Pathway: L-threonine degradation via oxydo-reductase pathway
Organism: Thermococcus kodakarensis (strain ATCC BAA-918 / JCM 12380 / KOD1) (Pyrococcus kodakaraensis (strain KOD1))

Class: Amino-acid degradation

Sub-pathway: glycine from L-threonine
Step 1 of 2: L-threonine 3-dehydrogenase, gene tdh (TK0916), UniProt Q5JI69, EC 1.1.1.103
  L-threonine + NAD(+) = (2S)-2-amino-3-oxobutanoate + NADH + H(+) [RHEA:13161] PMID:19307254
  Cofactors: Zn(2+)
  Location: Cytoplasm
  Function: Catalyzes the NAD(+)-dependent oxidation of L-threonine to 2-amino-3-ketobutyrate. To a lesser extent, also catalyzes the oxidation of L-serine.
  Evidence for the pathway: curator inference (PMID:19307254, PMID:19616102)
